Organism: Acinetobacter baumannii (strain AYE)

Sub-pathway: carbamoyl phosphate from L-arginine
Step 2 of 2: Ornithine carbamoyltransferase, gene arcB (ABAYE1571), UniProt B0V6G5, EC 2.1.3.3
  carbamoyl phosphate + L-ornithine = L-citrulline + phosphate + H(+) [RHEA:19513]
  Location: Cytoplasm
  Evidence for the pathway: by sequence model

Pathway: L-arginine degradation via ADI pathway (amino-acid degradation) in Acinetobacter baumannii (strain AYE).
